D-fructose 6-phosphate(2-) (Homo sapiens): relations recorded in Recon X
The pairs below are inferred automatically from reactions and complexes. Any citations are for those, not for the pair itself.

D-fructose 6-phosphate(2-) is produced from D-erythrose 4-phosphate(2-); D-fructose [PMID 7061426, 7150652, 8717435, 16906315]; D-glucopyranose 6-phosphate(2-) [PMID 2241164, 8530082, 19064002]; D-glucosamine 6-phosphate [PMID 9714720]; D-mannose 6-phosphate; D-xylulose 5-phosphate(2-); ITP(3-) [PMID 7061426, 7150652, 8717435, 16906315]; beta-D-fructofuranose 2,6-bisphosphate(4-); dATP(4-) [PMID 7061426, 7150652, 8717435, 16906315]; glyceraldehyde 3-phosphate(2-); keto-D-fructose 1,6-bisphosphate [PMID 9678974]; sedoheptulose 7-phosphate(2-).
D-fructose 6-phosphate(2-) is used to produce D-erythrose 4-phosphate(2-); D-glucopyranose 6-phosphate(2-) [PMID 2241164, 8530082, 19064002]; D-glucosamine 6-phosphate [PMID 1460020, 10198162, 11842094]; D-mannose 6-phosphate; D-xylulose 5-phosphate(2-); L-glutamate(1-) [PMID 1460020, 10198162, 11842094]; UDP(3-) [PMID 4276999, 11945275]; beta-D-fructofuranose 2,6-bisphosphate(4-); glyceraldehyde 3-phosphate(2-); keto-D-fructose 1,6-bisphosphate [PMID 4276999, 11945275]; sedoheptulose 7-phosphate(2-).
D-fructose 6-phosphate(2-) reacts with D-erythrose 4-phosphate(2-); L-glutamine [PMID 1460020, 10198162, 11842094]; UTP(4-) [PMID 4276999, 11945275]; glyceraldehyde 3-phosphate(2-).